GRB2-SOS1/2
Signalling relations curated in SPIKE. Organism: Homo sapiens.
Sos functions  as a positive regulator of RAS by promoting guanine nucleotide exchange for Ras

Complex with members: GRB2, SOS1/2, SHC1
Upstream: FGFR activates (+) GRB2-SOS1/2 by physical interaction, acting on SOS1/2 [Curto 1998, PMID 9480847]
Upstream: MET activates (+) GRB2-SOS1/2 by phosphorylation, acting on SHC1 [Birchmeier 2003, PMID 14685170]
Downstream: GRB2-SOS1/2 activates (+) Ras GTPases [Rozakis-Adcock 1993, PMID 8479540] [Lowenstein 1992, PMID 1322798] [Buday 1993, PMID 8490966]
Downstream: GRB2-SOS1/2 activates (+) HRAS [Cobb 1999, PMID 10354710]